SPAG11A (Homo sapiens): relations recorded in Comparative Toxicogenomics Database

SPAG11A is affected by 17beta-estradiol [PMID 31614463]; Phosphorus [PMID 17715259]; valproic acid [PMID 29154799].